Secondary metabolite biosynthesis in Aspergillus oryzae (strain ATCC 42149 / RIB 40) (Yellow koji mold)

Class: Secondary metabolite biosynthesis

Member: O-methyltransferase aoiF, gene aoiF, UniProt Q2TXQ9, EC 2.1.1.-
  Function: O-methyltransferase; part of the gene cluster that mediates the biosynthesis of 3-methyldiaporthin, a methylated derivative of known natural products orthosporin and diaporthin (PubMed:22447538, PubMed:33957045). Within the pathway, aoiF catalyzes the biotransformation of orthosporin to diaporthin but also of diaporthin to the final product 3-methyldiaporthin, by performing a tandem methylation of the polyketide core (PubMed:22447538, PubMed:33957045). Orthosporin is produced by an oxidoreductase that has still to be identified and that catalyzes the stereospecific reduction of the carbonyl moiety of the hexaketide isocoumarin scaffold produced by the non-reducing polyketide synthase aoiG to generate the S-configured secondary alcohol at C-11 (PubMed:22447538).
  Evidence for the pathway: experimental (PMID:22447538, PMID:33957045)
Member: Non-reducing polyketide synthase aoiG, gene aoiG, UniProt Q2TXQ8, EC 2.3.1.-
  Cofactors: pantetheine 4'-phosphate
  Function: Non-reducing polyketide synthase; part of the gene cluster that mediates the biosynthesis of 3-methyldiaporthin, a methylated derivative of known natural products orthosporin and diaporthin (PubMed:22447538, PubMed:27559694, PubMed:33957045). AoiG catalyzes the biosynthesis of the hexaketide isocoumarin scaffold, via condensation of one acetyl-CoA starter unit with 6 malonyl-CoA units (PubMed:22447538, PubMed:33957045). An oxidoreductase that has still to be identified catalyzes the stereospecific reduction of the carbonyl moiety of the hexaketide isocoumarin scaffold to generate the S-configured secondary alcohol at C-11 of orthosporin. The methyltrasferase aoiF then catalyzes the biotransformation of not only orthosporin to diaporthin but also diaporthin to the final product 3-methyldiaporthin, by performing a tandem methylation of the polyketide core (PubMed:22447538).
  Evidence for the pathway: experimental (PMID:22447538, PMID:27559694, PMID:33957045)
Member: Bifunctional methyltransferase-halogenase aoiQ, gene aoiQ, UniProt Q2U888, EC 1.14.14.-, 1.5.1.37, 1.5.1.45, 2.1.1.-
  FAD + NADH + 2 H(+) => FADH2 + NAD(+) [RHEA:30147] PMID:33957045
  FAD + NADPH + 2 H(+) => FADH2 + NADP(+) [RHEA:30151] PMID:33957045
  Evidence for the pathway: experimental (PMID:27559694, PMID:33957045)
Member: Non-reducing polyketide synthase diaA, gene diaA, UniProt Q2U886, EC 2.3.1.-
  holo-[ACP] + 6 malonyl-CoA + acetyl-CoA + 6 H(+) => 3,5,7,9,11,13-hexaoxotetradecanoyl-[ACP] + 6 CO2 + 7 CoA [RHEA:64484] PMID:33957045
  Cofactors: pantetheine 4'-phosphate
  Evidence for the pathway: experimental (PMID:33957045)
Member: Thioesterase diaB, gene diaB, UniProt Q2U887, EC 3.1.2.-
  3,5,7,9,11,13-hexaoxotetradecanoyl-[ACP] => dehydrocitreoisocoumarin + holo-[ACP] + H2O [RHEA:64492] PMID:33957045
  Cofactors: Zn(2+)
  Evidence for the pathway: experimental (PMID:33957045)
Member: Short chain dehydrogenase diaC, gene diaC, UniProt Q2U890, EC 1.1.1.-
  Function: Short chain dehydrogenase; part of the gene cluster that mediates the biosynthesis of 8-methyldichlorodiaporthin (PubMed:33957045). Within the pathway, diaC is involved in the transformation of dihydrocitreoisocoumarin into 8-methyldichlorodiaporthin. More specifically, it catalyzes the oxidation of the C10 ketone of dihydrocitreoisocoumarin (PubMed:33957045). Moreover, diaC also reduces deacetylated intermediates in an over 60 times more efficient manner, indicating deacetylated compounds are preferred by diaC (PubMed:33957045). The non-reducing polyketide synthase diaA performs the condensation of one acetyl-CoA starter unit with 6 malonyl-CoA units to produce dihydrocitreoisocoumarin. As diaA lacks a releasing domain, the thioesterase diaB is necessary to break the thioester bond and release dihydrocitreoisocoumarin from diaA (PubMed:33957045). The short chain dehydrogenase diaC and the bifunctional methyltransferase-halogenase aoiQ then act simultaneously, resulting in the formation of 8-methyldichlorodiaporthin. The halogenase domain of aioQ catalyzes the dichlorination of dehydrocitreoisocoumarin, the short chain dehydrogenase diaC is site-selective toward the C10 ketone for dihydrocitreoisocoumarin reduction, and, in addition to 6-O methylation, the methyltransferase domain of aoiQ appears to have the unique ability to catalyze the 8-O methylation of dehydrocitreoisocoumarin (PubMed:33957045).
  Evidence for the pathway: experimental (PMID:33957045)
Member: Cytochrome P450 monooxygenase hepC, gene hepC, UniProt Q2U0K1, EC 1.-.-.-
  Cofactors: heme
  Location: Membrane; Single-pass membrane protein
  Function: Cytochrome P450 monooxygenase; part of the gene cluster that mediates the biosynthesis of heptelidic acid (HA), a sesquiterpene lactone that acts as an inhibitor of glyceraldehyde-3-phosphatedehydrogenase (GAPDH) and a growth inhibitor of the salt-tolerant lactic acid bacteria in soy sauce brewing.
  Evidence for the pathway: curator inference (PMID:30466366)
Member: Cytochrome P450 monooxygenase hepD, gene hepD, UniProt Q2U0K0, EC 1.-.-.-
  Cofactors: heme
  Location: Membrane; Single-pass membrane protein
  Function: Cytochrome P450 monooxygenase; part of the gene cluster that mediates the biosynthesis of heptelidic acid (HA), a sesquiterpene lactone that acts as an inhibitor of glyceraldehyde-3-phosphatedehydrogenase (GAPDH) and a growth inhibitor of the salt-tolerant lactic acid bacteria in soy sauce brewing.
  Evidence for the pathway: curator inference (PMID:30466366)
Member: Cytochrome P450 monooxygenase hepE, gene hepE, UniProt Q2U0J9, EC 1.-.-.-
  Cofactors: heme
  Function: Cytochrome P450 monooxygenase; part of the gene cluster that mediates the biosynthesis of heptelidic acid (HA), a sesquiterpene lactone that acts as an inhibitor of glyceraldehyde-3-phosphatedehydrogenase (GAPDH) and a growth inhibitor of the salt-tolerant lactic acid bacteria in soy sauce brewing.
  Evidence for the pathway: curator inference (PMID:30466366)
Member: Cytochrome P450 monooxygenase hepH, gene hepH, UniProt Q2U0J6, EC 1.-.-.-
  Cofactors: heme
  Location: Membrane; Single-pass membrane protein
  Function: Cytochrome P450 monooxygenase; part of the gene cluster that mediates the biosynthesis of heptelidic acid (HA), a sesquiterpene lactone that acts as an inhibitor of glyceraldehyde-3-phosphatedehydrogenase (GAPDH) and a growth inhibitor of the salt-tolerant lactic acid bacteria in soy sauce brewing.
  Evidence for the pathway: curator inference (PMID:30466366)
Member: Histidinol dehydrogenase homolog oryD, gene oryD, UniProt P9WEZ5, EC 1.1.-.-
  Cofactors: Zn(2+)
  Function: Histidinol dehydrogenase homolog; part of the gene cluster that mediates the biosynthesis of oryzines, natural products with an unusual maleidride backbone (PubMed:30104550). The two subunits of the fungal fatty acid synthase oryfasA and oryfasB probably form octenoic acid (Probable). This fatty acid is most likely activated by the acyl-CoA ligase oryP to give octenyl-CoA before the citrate synthase-like protein oryE catalyzes condensation with oxaloacetate to form tricarboxylic acid (Probable). The next steps of the pathways are conjectural, but a favorite possible route has been proposed, beginning with decarboxylation and concomitant dehydration by the decarboxylase oryM, followed by tautomerization, which may lead to the production of a diene intermediate (Probable). Reduction of this diene intermediate could give the known metabolite piliformic acid (Probable). On the pathway to oryzine B and oryzine A, however, hydroxylation of the diene by the alpha-ketoglutarate-dependent dioxygenase oryG and lactonization by the lactonohydrolases oryH or oryL could give oryzine B directly (Probable). Finally, enoyl reduction by the dehydrogenase oryD would then convert oryzine B into oryzine A (Probable).
  Evidence for the pathway: curator inference (PMID:30104550)
Member: Citrate synthase-like protein oryE, gene oryE, UniProt Q2TXF1, EC 2.3.3.-
  Function: Citrate synthase-like protein; part of the gene cluster that mediates the biosynthesis of oryzines, natural products with an unusual maleidride backbone (PubMed:30104550). The two subunits of the fungal fatty acid synthase oryfasA and oryfasB probably form octenoic acid (Probable). This fatty acid is most likely activated by the acyl-CoA ligase oryP to give octenyl-CoA before the citrate synthase-like protein oryE catalyzes condensation with oxaloacetate to form tricarboxylic acid (Probable). The next steps of the pathways are conjectural, but a favorite possible route has been proposed, beginning with decarboxylation and concomitant dehydration by the decarboxylase oryM, followed by tautomerization, which may lead to the production of a diene intermediate (Probable). Reduction of this diene intermediate could give the known metabolite piliformic acid (Probable). On the pathway to oryzine B and oryzine A, however, hydroxylation of the diene by the alpha-ketoglutarate-dependent dioxygenase oryG and lactonization by the lactonohydrolases oryH or oryL could give oryzine B directly (Probable). Finally, enoyl reduction by the dehydrogenase oryD would then convert oryzine B into oryzine A (Probable).
  Evidence for the pathway: curator inference (PMID:30104550)
Member: Alpha-ketoglutarate-dependent dioxygenase oryG, gene oryG, UniProt Q2TXF3, EC 1.14.11.-
  Cofactors: Fe(2+)
  Function: Alpha-ketoglutarate-dependent dioxygenase; part of the gene cluster that mediates the biosynthesis of oryzines, natural products with an unusual maleidride backbone (PubMed:30104550). The two subunits of the fungal fatty acid synthase oryfasA and oryfasB probably form octenoic acid (Probable). This fatty acid is most likely activated by the acyl-CoA ligase oryP to give octenyl-CoA before the citrate synthase-like protein oryE catalyzes condensation with oxaloacetate to form tricarboxylic acid (Probable). The next steps of the pathways are conjectural, but a favorite possible route has been proposed, beginning with decarboxylation and concomitant dehydration by the decarboxylase oryM, followed by tautomerization, which may lead to the production of a diene intermediate (Probable). Reduction of this diene intermediate could give the known metabolite piliformic acid (Probable). On the pathway to oryzine B and oryzine A, however, hydroxylation of the diene by the alpha-ketoglutarate-dependent dioxygenase oryG and lactonization by the lactonohydrolases oryH or oryL could give oryzine B directly (Probable). Finally, enoyl reduction by the dehydrogenase oryD would then convert oryzine B into oryzine A (Probable).
  Evidence for the pathway: curator inference (PMID:30104550)
Member: Lactonohydrolase oryH, gene oryH, UniProt Q2TXF4, EC 3.1.1.-
  Function: Lactonohydrolase; part of the gene cluster that mediates the biosynthesis of oryzines, natural products with an unusual maleidride backbone (PubMed:30104550). The two subunits of the fungal fatty acid synthase oryfasA and oryfasB probably form octenoic acid (Probable). This fatty acid is most likely activated by the acyl-CoA ligase oryP to give octenyl-CoA before the citrate synthase-like protein oryE catalyzes condensation with oxaloacetate to form tricarboxylic acid (Probable). The next steps of the pathways are conjectural, but a favorite possible route has been proposed, beginning with decarboxylation and concomitant dehydration by the decarboxylase oryM, followed by tautomerization, which may lead to the production of a diene intermediate (Probable). Reduction of this diene intermediate could give the known metabolite piliformic acid (Probable). On the pathway to oryzine B and oryzine A, however, hydroxylation of the diene by the alpha-ketoglutarate-dependent dioxygenase oryG and lactonization by the lactonohydrolases oryH or oryL could give oryzine B directly (Probable). Finally, enoyl reduction by the dehydrogenase oryD would then convert oryzine B into oryzine A (Probable).
  Evidence for the pathway: curator inference (PMID:30104550)
Member: Oryzines biosynthesis cluster protein J, gene oryJ, UniProt Q2TXF5
  Function: Part of the gene cluster that mediates the biosynthesis of oryzines, natural products with an unusual maleidride backbone (PubMed:30104550). The two subunits of the fungal fatty acid synthase oryfasA and oryfasB probably form octenoic acid (Probable). This fatty acid is most likely activated by the acyl-CoA ligase oryP to give octenyl-CoA before the citrate synthase-like protein oryE catalyzes condensation with oxaloacetate to form tricarboxylic acid (Probable). The next steps of the pathways are conjectural, but a favorite possible route has been proposed, beginning with decarboxylation and concomitant dehydration by the decarboxylase oryM, followed by tautomerization, which may lead to the production of a diene intermediate (Probable). Reduction of this diene intermediate could give the known metabolite piliformic acid (Probable). On the pathway to oryzine B and oryzine A, however, hydroxylation of the diene by the alpha-ketoglutarate-dependent dioxygenase oryG and lactonization by the lactonohydrolases oryH or oryL could give oryzine B directly (Probable). Finally, enoyl reduction by the dehydrogenase oryD would then convert oryzine B into oryzine A (Probable).
  Evidence for the pathway: curator inference (PMID:30104550)
Member: Ankyrin repeat domain-containing protein oryK, gene oryK, UniProt Q2TXF6
  Function: Ankyrin repeat domain-containing protein; part of the gene cluster that mediates the biosynthesis of oryzines, natural products with an unusual maleidride backbone (PubMed:30104550). The two subunits of the fungal fatty acid synthase oryfasA and oryfasB probably form octenoic acid (Probable). This fatty acid is most likely activated by the acyl-CoA ligase oryP to give octenyl-CoA before the citrate synthase-like protein oryE catalyzes condensation with oxaloacetate to form tricarboxylic acid (Probable). The next steps of the pathways are conjectural, but a favorite possible route has been proposed, beginning with decarboxylation and concomitant dehydration by the decarboxylase oryM, followed by tautomerization, which may lead to the production of a diene intermediate (Probable). Reduction of this diene intermediate could give the known metabolite piliformic acid (Probable). On the pathway to oryzine B and oryzine A, however, hydroxylation of the diene by the alpha-ketoglutarate-dependent dioxygenase oryG and lactonization by the lactonohydrolases oryH or oryL could give oryzine B directly (Probable). Finally, enoyl reduction by the dehydrogenase oryD would then convert oryzine B into oryzine A (Probable).
  Evidence for the pathway: curator inference (PMID:30104550)
Member: Lactonohydrolase oryL, gene oryL, UniProt Q2TXF9, EC 3.1.1.-
  Function: Lactonohydrolase; part of the gene cluster that mediates the biosynthesis of oryzines, natural products with an unusual maleidride backbone (PubMed:30104550). The two subunits of the fungal fatty acid synthase oryfasA and oryfasB probably form octenoic acid (Probable). This fatty acid is most likely activated by the acyl-CoA ligase oryP to give octenyl-CoA before the citrate synthase-like protein oryE catalyzes condensation with oxaloacetate to form tricarboxylic acid (Probable). The next steps of the pathways are conjectural, but a favorite possible route has been proposed, beginning with decarboxylation and concomitant dehydration by the decarboxylase oryM, followed by tautomerization, which may lead to the production of a diene intermediate (Probable). Reduction of this diene intermediate could give the known metabolite piliformic acid (Probable). On the pathway to oryzine B and oryzine A, however, hydroxylation of the diene by the alpha-ketoglutarate-dependent dioxygenase oryG and lactonization by the lactonohydrolases oryH or oryL could give oryzine B directly (Probable). Finally, enoyl reduction by the dehydrogenase oryD would then convert oryzine B into oryzine A (Probable).
  Evidence for the pathway: curator inference (PMID:30104550)
Member: Cis-aconitate decarboxylase-like protein oryM, gene oryM, UniProt Q2TXG0, EC 4.1.1.-
  Function: Cis-aconitate decarboxylase-like protein; part of the gene cluster that mediates the biosynthesis of oryzines, natural products with an unusual maleidride backbone (PubMed:30104550). The two subunits of the fungal fatty acid synthase oryfasA and oryfasB probably form octenoic acid (Probable). This fatty acid is most likely activated by the acyl-CoA ligase oryP to give octenyl-CoA before the citrate synthase-like protein oryE catalyzes condensation with oxaloacetate to form tricarboxylic acid (Probable). The next steps of the pathways are conjectural, but a favorite possible route has been proposed, beginning with decarboxylation and concomitant dehydration by the decarboxylase oryM, followed by tautomerization, which may lead to the production of a diene intermediate (Probable). Reduction of this diene intermediate could give the known metabolite piliformic acid (Probable). On the pathway to oryzine B and oryzine A, however, hydroxylation of the diene by the alpha-ketoglutarate-dependent dioxygenase oryG and lactonization by the lactonohydrolases oryH or oryL could give oryzine B directly (Probable). Finally, enoyl reduction by the dehydrogenase oryD would then convert oryzine B into oryzine A (Probable).
  Evidence for the pathway: curator inference (PMID:30104550)
Member: Acyl-CoA ligase oryP, gene oryP, UniProt P9WEZ0, EC 6.2.-.-
  Function: Acyl-CoA ligase; part of the gene cluster that mediates the biosynthesis of oryzines, natural products with an unusual maleidride backbone (PubMed:30104550). The two subunits of the fungal fatty acid synthase oryfasA and oryfasB probably form octenoic acid (Probable). This fatty acid is most likely activated by the acyl-CoA ligase oryP to give octenyl-CoA before the citrate synthase-like protein oryE catalyzes condensation with oxaloacetate to form tricarboxylic acid (Probable). The next steps of the pathways are conjectural, but a favorite possible route has been proposed, beginning with decarboxylation and concomitant dehydration by the decarboxylase oryM, followed by tautomerization, which may lead to the production of a diene intermediate (Probable). Reduction of this diene intermediate could give the known metabolite piliformic acid (Probable). On the pathway to oryzine B and oryzine A, however, hydroxylation of the diene by the alpha-ketoglutarate-dependent dioxygenase oryG and lactonization by the lactonohydrolases oryH or oryL could give oryzine B directly (Probable). Finally, enoyl reduction by the dehydrogenase oryD would then convert oryzine B into oryzine A (Probable).
  Evidence for the pathway: curator inference (PMID:30104550)
Member: Cytochrome P450 monooxygenase oryQ, gene oryQ, UniProt P9WEY9, EC 1.-.-.-
  Cofactors: heme
  Function: Cytochrome P450 monooxygenase; part of the gene cluster that mediates the biosynthesis of oryzines, natural products with an unusual maleidride backbone (PubMed:30104550). The two subunits of the fungal fatty acid synthase oryfasA and oryfasB probably form octenoic acid (Probable). This fatty acid is most likely activated by the acyl-CoA ligase oryP to give octenyl-CoA before the citrate synthase-like protein oryE catalyzes condensation with oxaloacetate to form tricarboxylic acid (Probable). The next steps of the pathways are conjectural, but a favorite possible route has been proposed, beginning with decarboxylation and concomitant dehydration by the decarboxylase oryM, followed by tautomerization, which may lead to the production of a diene intermediate (Probable). Reduction of this diene intermediate could give the known metabolite piliformic acid (Probable). On the pathway to oryzine B and oryzine A, however, hydroxylation of the diene by the alpha-ketoglutarate-dependent dioxygenase oryG and lactonization by the lactonohydrolases oryH or oryL could give oryzine B directly (Probable). Finally, enoyl reduction by the dehydrogenase oryD would then convert oryzine B into oryzine A (Probable).
  Evidence for the pathway: curator inference (PMID:30104550)
Member: 2-methylcitrate dehydratase-like protein oryR, gene oryR, UniProt Q2TXG4, EC 4.2.1.-
  Function: 2-methylcitrate dehydratase-like protein; part of the gene cluster that mediates the biosynthesis of oryzines, natural products with an unusual maleidride backbone (PubMed:30104550). The two subunits of the fungal fatty acid synthase oryfasA and oryfasB probably form octenoic acid (Probable). This fatty acid is most likely activated by the acyl-CoA ligase oryP to give octenyl-CoA before the citrate synthase-like protein oryE catalyzes condensation with oxaloacetate to form tricarboxylic acid (Probable). The next steps of the pathways are conjectural, but a favorite possible route has been proposed, beginning with decarboxylation and concomitant dehydration by the decarboxylase oryM, followed by tautomerization, which may lead to the production of a diene intermediate (Probable). Reduction of this diene intermediate could give the known metabolite piliformic acid (Probable). On the pathway to oryzine B and oryzine A, however, hydroxylation of the diene by the alpha-ketoglutarate-dependent dioxygenase oryG and lactonization by the lactonohydrolases oryH or oryL could give oryzine B directly (Probable). Finally, enoyl reduction by the dehydrogenase oryD would then convert oryzine B into oryzine A (Probable).
  Evidence for the pathway: curator inference (PMID:30104550)
Member: Fatty acid synthase subunit alpha, gene oryfasA, UniProt Q2TXF0, EC 2.3.1.86, 1.1.1.100, 2.3.1.41
  acetyl-CoA + n malonyl-CoA + 2n NADPH + 4n H(+) = a long-chain-acyl-CoA + n CoA + n CO2 + 2n NADP(+). PMID:30104550
  a fatty acyl-[ACP] + malonyl-[ACP] + H(+) = a 3-oxoacyl-[ACP] + holo-[ACP] + CO2 [RHEA:22836]
  a (3R)-hydroxyacyl-[ACP] + NADP(+) = a 3-oxoacyl-[ACP] + NADPH + H(+) [RHEA:17397]
  Evidence for the pathway: curator inference (PMID:30104550)
Member: Fatty acid synthase subunit beta, gene oryfasB, UniProt Q2TXG3, EC 2.3.1.86, 3.1.2.14, 4.2.1.59, 1.3.1.9, 2.3.1.38, 2.3.1.39
  acetyl-CoA + n malonyl-CoA + 2n NADPH + 4n H(+) = a long-chain-acyl-CoA + n CoA + n CO2 + 2n NADP(+).
  holo-[ACP] + acetyl-CoA = acetyl-[ACP] + CoA [RHEA:41788]
  holo-[ACP] + malonyl-CoA = malonyl-[ACP] + CoA [RHEA:41792]
  a (3R)-hydroxyacyl-[ACP] = a (2E)-enoyl-[ACP] + H2O [RHEA:13097]
  a 2,3-saturated acyl-[ACP] + NAD(+) = a (2E)-enoyl-[ACP] + NADH + H(+) [RHEA:10240]
  (9Z)-octadecenoyl-[ACP] + H2O = (9Z)-octadecenoate + holo-[ACP] + H(+) [RHEA:15057]
  Function: Fatty acid synthase beta subunit; part of the gene cluster that mediates the biosynthesis of oryzines, natural products with an unusual maleidride backbone (PubMed:30104550). The two subunits of the fungal fatty acid synthase oryfasA and oryfasB probably form octenoic acid (Probable). This fatty acid is most likely activated by the acyl-CoA ligase oryP to give octenyl-CoA before the citrate synthase-like protein oryE catalyzes condensation with oxaloacetate to form tricarboxylic acid (Probable). The next steps of the pathways are conjectural, but a favorite possible route has been proposed, beginning with decarboxylation and concomitant dehydration by the decarboxylase oryM, followed by tautomerization, which may lead to the production of a diene intermediate (Probable). Reduction of this diene intermediate could give the known metabolite piliformic acid (Probable). On the pathway to oryzine B and oryzine A, however, hydroxylation of the diene by the alpha-ketoglutarate-dependent dioxygenase oryG and lactonization by the lactonohydrolases oryH or oryL could give oryzine B directly (Probable). Finally, enoyl reduction by the dehydrogenase oryD would then convert oryzine B into oryzine A (Probable).
  Evidence for the pathway: curator inference (PMID:30104550)
Member: Acyl-CoA ligase ppsA, gene ppsA, UniProt Q2UB01, EC 6.2.1.13, 6.2.1.17
  acetate + ATP + CoA => acetyl-CoA + ADP + phosphate [RHEA:15081] PMID:32885554
  propanoate + ATP + CoA => propanoyl-CoA + AMP + diphosphate [RHEA:20373] PMID:32885554
  Location: Membrane; Single-pass membrane protein
  Evidence for the pathway: experimental (PMID:32885554)
Member: Reducing polyketide synthase ppsB, gene ppsB, UniProt Q2UB00, EC 2.3.1.-
  Function: Reducing polyketide synthase; part of the gene cluster that mediates the biosynthesis of 2,4'-dihydroxy-3'-methoxypropiophenone (PubMed:32885554). The first step of the pathway is the conversion of acetate into acetyl-CoA by the acyl-CoA ligase ppsA (PubMed:32885554). Acetyl-CoA is then used as a starter unit by the polyketide synthase ppsB and condensed with 4 malonyl-CoA unit to produce the pentaketide backbone (PubMed:32885554). During polyketide extension, the polykedite chain is probably reduced and dehydrated by the KR and PT domains, respectively (Probable). O-methylation seems to be catalyzed by an unknown methyltransferase rather than by the CMeT domain of ppsB (Probable). Two hydroxylations and one further decarboxylation step catalyzed by yet unknown enzymes are then required to yield 4'-hydroxy-3'-methoxypropiophenone (Probable). PpsC functions as a carrier protein to transport 4'-hydroxy-3'-methoxypropiophenone to a specific cell compartment in which 4'-hydroxy-3'-methoxypropiophenone is hydroxylated to 2,4'-dihydroxy-3'-methoxypropiophenone by a still to be identified enzyme (PubMed:32885554).
  Evidence for the pathway: experimental (PMID:32885554)
Member: 4'-hydroxy-3'-methoxypropiophenone carrier protein ppsC, gene ppsC, UniProt Q2UAZ9
  Function: 4'-hydroxy-3'-methoxypropiophenone carrier protein; part of the gene cluster that mediates the biosynthesis of 2,4'-dihydroxy-3'-methoxypropiophenone (PubMed:32885554). The first step of the pathway is the conversion of acetate into acetyl-CoA by the acyl-CoA ligase ppsA (PubMed:32885554). Acetyl-CoA is then used as a starter unit by the polyketide synthase ppsB and condensed with 4 malonyl-CoA unit to produce the pentaketide backbone (PubMed:32885554). During polyketide extension, the polykedite chain is probably reduced and dehydrated by the KR and PT domains, respectively (Probable). O-methylation seems to be catalyzed by an unknown methyltransferase rather than by the CMeT domain of ppsB (Probable). Two hydroxylations and one further decarboxylation step catalyzed by yet unknown enzymes are then required to yield 4'-hydroxy-3'-methoxypropiophenone (Probable). PpsC functions as a carrier protein to transport 4'-hydroxy-3'-methoxypropiophenone to a specific cell compartment in which 4'-hydroxy-3'-methoxypropiophenone is hydroxylated to 2,4'-dihydroxy-3'-methoxypropiophenone by a still to be identified enzyme (PubMed:32885554).
  Evidence for the pathway: experimental (PMID:32885554)
